Mestranol
Gallus gallus, Comparative Toxicogenomics Database, MeSH D008656

Interactions in context:
- Mestranol inhibits the reaction [[6-fluorotestosterone co-treated with Norgestrel] binds to and results in increased activity of AR protein] (PMID 33049310)
- Mestranol binds to and results in increased activity of ESR1 protein (PMID 33049310)
